Relations of Homo sapiens NR2F1 in Comparative Toxicogenomics Database, through Pathway Commons
This database curates links between chemicals and genes. Its gene-to-gene pairs are inferred by rule, often only because both genes are linked to the same chemical, so the cited papers may not show a direct effect.

NR2F1 controls expression of CDKN1B [PMID 35182551]; CYP1A1 [PMID 10620335]; RARB [PMID 12839938]; SOX9 [PMID 35182551].
NR2F1 has its expression controlled by AHR [PMID 35182551]; BMP4 [PMID 34480604]; EGF [PMID 34480604]; FGF1 [PMID 34480604]; FGF2 [PMID 34480604]; FGF9 [PMID 34480604]; HGF [PMID 34480604]; INHBA [PMID 34480604]; NOG [PMID 27188386]; TP53 [PMID 19363521]; WNT3A [PMID 34480604].
NR2F1 has its state changed by AGL [PMID 17992261, 24700805]; AHR [PMID 8738555, 17992261]; DEK [PMID 17992261, 28558019]; ESR1 [PMID 17992261, 31520823]; FAM66C [PMID 17992261, 34418280]; FGF21 [PMID 15902306, 17992261]; G3BP1 [PMID 17992261, 35945655]; HNF1B [PMID 17992261, 32623698]; IGF1 [PMID 17992261, 29330302]; INS [PMID 3511099, 7956951, 8725009, 8895337, 9589670, 11162573 and 20 more]; KCND2 [PMID 17992261, 34418280]; LPL [PMID 17992261, 20628023]; MIR23B [PMID 17992261, 34418280]; NAT2 [PMID 17992261]; NR0B2 [PMID 17992261, 22062806]; NR1I2 [PMID 17992261, 24204015, 26616219]; NUPR1 [PMID 16822955, 17992261]; PKM [PMID 17992261, 22574221]; PON2 [PMID 16185677, 17992261]; PPARA [PMID 17992261, 20404010]; PPARG [PMID 17992261, 32623698]; RBP4 [PMID 17992261, 31228551]; RETN [PMID 14671216, 17992261]; RNASEL [PMID 17992261, 24651439]; SGK2 [PMID 17992261, 24204015].
NR2F1 has its state changed by SLC2A1 [PMID 17992261, 21265952, 23615963]; SLC5A1 [PMID 17992261, 23927891]; SORD [PMID 17992261, 32367058]; TNF [PMID 7956951, 17992261, 20943792]; YWHAZ [PMID 17992261, 35945655].
NR2F1 is affected by 17beta-estradiol [PMID 20823114]; 2-methylcholine [PMID 21179406]; 5-aza-2'-deoxycytidine [PMID 19363521]; Benzo[ghi]perylene [PMID 35182551]; CGP 52608 [PMID 28238834]; CH-223191 [PMID 35182551]; CHIR 99021 [PMID 34480604]; Copper [PMID 20971185]; Delta(9)-tetrahydrocannabinol [PMID 29691375]; Glucose [PMID 17992261]; L-ascorbic acid [PMID 34480604]; L-ascorbic acid 2-phosphate [PMID 34480604]; N-methyl-4-phenylpyridinium [PMID 24810058]; Resveratrol [PMID 23557933]; S-(1,2-dichlorovinyl)-L-cysteine [PMID 33725128]; Vitamin E [PMID 19244175]; XAV939 [PMID 34480604]; acrylamide [PMID 32763439]; all-trans-retinoic acid [PMID 15977162, 20530235, 22906706, 30416051]; alpha-naphthoflavone; amphotericin B [PMID 28534445]; antimycin A [PMID 33512557]; arachidonic acid [PMID 16704987]; arotinoid acid [PMID 34480604]; atrazine [PMID 22378314].
NR2F1 is affected by benzo[a]pyrene [PMID 27901495]; benzo[a]pyrene diol epoxide I [PMID 19150397]; beta-naphthoflavone; bisphenol A [PMID 31601247]; bucladesine [PMID 20823114]; butanal [PMID 26079696]; calcitriol [PMID 16002434]; carbamazepine [PMID 24752500]; cisplatin [PMID 27392435]; cobalt dichloride [PMID 19376846]; copper(II) sulfate [PMID 19549813]; cortisol [PMID 34480604]; cyclosporin A [PMID 20106945, 25562108, 27989131]; deguelin [PMID 33512557]; dexamethasone [PMID 19022236]; diallyl trisulfide [PMID 34995734]; diclofenac [PMID 24752500]; dicrotophos [PMID 28302478]; diethylstilbestrol [PMID 36621641]; dorsomorphin [PMID 27188386]; entinostat [PMID 26272509, 27188386]; ethyl methanesulfonate [PMID 23649840]; fenpyroximate [PMID 33512557]; fructose [PMID 17992261]; geraniol [PMID 27683099].
NR2F1 is affected by hydroquinone O-beta-D-glucopyranoside [PMID 17103032]; isotretinoin [PMID 20436886]; ketoconazole [PMID 36621641]; medroxyprogesterone acetate [PMID 20823114]; mercury dibromide [PMID 26272509, 27188386]; methyl methanesulfonate [PMID 23649840]; methylarsonous acid [PMID 24625837]; methylmercury chloride [PMID 23103053, 28001369]; oxaliplatin [PMID 17762391]; p-chloromercuribenzoic acid [PMID 26272509, 27188386]; panobinostat [PMID 26272509, 27188386]; paracetamol [PMID 21420995]; pesticide [PMID 28396702]; phenylmercury acetate [PMID 26272509, 27188386]; silicon dioxide [PMID 34973136]; sodium arsenite [PMID 34032870]; tebufenpyrad [PMID 33512557]; temozolomide [PMID 31758290]; testosterone [PMID 33359661]; thapsigargin [PMID 29453283]; thifluzamide [PMID 33512557]; titanium dioxide [PMID 34973136]; triacsin C [PMID 16704987]; trichostatin A [PMID 24935251, 26272509, 27188386]; triclosan [PMID 30510588].
NR2F1 is affected by urethane [PMID 28818685]; valproic acid [PMID 23179753, 24383497, 24935251, 25979313, 26272509, 27188386 and 2 more].
NR2F1 is in a complex with AHR; RORA; SHBG.